Cytosine
KEGG compound C00380

## Properties
  Formula: C4H5N3O
  Exact mass: 111.0433
  Mol weight: 111.10

## Reactions
  CMP + H2O <=> Cytosine + D-Ribose 5-phosphate (R00510, EC 3.2.2.10)
  Cytosine + H2O <=> Uracil + Ammonia (R00974, EC 3.5.4.1)
  Cytidine + H2O <=> Cytosine + D-Ribose (R02137, EC 3.2.2.8)
  Cytidine + Orthophosphate <=> Cytosine + alpha-D-Ribose 1-phosphate (R02296, EC 2.4.2.2)
  CMP + Orthophosphate <=> Cytosine + D-Ribose 1,5-bisphosphate (R10837, EC 2.4.2.57)

## Pathways
  Pyrimidine metabolism (map00240)
  Metabolic pathways (map01100)
  Nucleotide metabolism (map01232)

## Classification
  Compounds with biological roles > Nucleic acids > Bases > Pyrimidines

## Cross-references
  CAS: 71-30-7
  PubChem: 3670
  ChEBI: 16040
  KNApSAcK: C00001498
  PDB-CCD: CYT[PDBj]
  J-GLOBAL: J9.343B
